Drug: Ciprofibrate (USAN/INN)
KEGG drug D03521

Properties
* Formula: C13H14Cl2O3
* Exact mass: 288.0320
* Mol weight: 289.15

Efficacy
* Antihyperlipidemic, Triglyceride synthesis inhibitor, Peroxisome proliferator-activated receptor (PPAR) alpha agonist

Targets
* NR1C1 (PPARA)

Pathways of the targets
* PPAR signaling pathway (hsa03320)
* Adipocytokine signaling pathway (hsa04920)

Class
* Hypolipidemic agent
* DG01946  Hypolipidemic agent
* DG01733  PPAR alpha agonist
* DG01547  Fibrate

Classification
* Anatomical Therapeutic Chemical (ATC) classification > C CARDIOVASCULAR SYSTEM > C10 LIPID MODIFYING AGENTS > C10A LIPID MODIFYING AGENTS, PLAIN > C10AB Fibrates > C10AB08 Ciprofibrate
* Drug groups > Hypolipidemic agent > DG01946  Hypolipidemic agent > DG01733  PPAR alpha agonist > DG01547  Fibrate
* Target-based classification of drugs > Nuclear receptors > Thyroid hormone like receptors > Peroxisome proliferator-activated receptor (PPAR) > NR1C1 (PPARA)

Comment
* Clofibrate derivative
* ATC code: C10AB08

Cross-references
* CAS: 52214-84-3
* PubChem: 17397655
* LigandBox: D03521
* NIKKAJI: J10.383G
